Reaction: beta-D-4-deoxy-Delta(4)-GlcpA-(1->3)-beta-D-GalpNAc = Hyaluronan
Not balanced or not checked.

The same reaction in each source database:
- ModelSEED: Hyaluronan = 4-Deoxy-beta-D-gluc-4-enuronosyl-(1,3)-N-acetyl-D-galactosamine

Names: glucuronoglycosaminoglycan lyase; HYALURONATE-LYASE-RXN.c; hyaluronate lyase; hyaluronidase [but cf. EC 3.2.1.35 (hyalurononglucosaminidase) and EC 3.2.1.36 (hyaluronoglucuronidase)]; mucinase; spreading factor
EC numbers: 4.2.2.1 (hyaluronate lyase)
Source identifiers: ModelSEED rxn19906
MetaNetX MNXR175512
